Target: KRT15
Organism: Homo sapiens
Identifier: P19012
Protein name: Keratin, type I cytoskeletal 15

Regulation collected from pathway and interaction resources:
ESR1 (Estrogen receptor) induces transcription of KRT15 [ExTRI, KEGG, PAZAR, DoRothEA confidence A; PMID 23518503]
FOXM1 (Forkhead box protein M1) induces transcription of KRT15 [ExTRI, NTNU.Curated, TRRUST, DoRothEA confidence D; PMID 22761689]
Binding partners, no direction known: ABI2 [HPRD, HuRI, IntAct, SPIKE; PMID 16189514, 25416956, 29892012]; ABI3 [HPRD, SPIKE; PMID 16189514]; ABLIM1 [HPRD, SPIKE; PMID 16189514]; AMOTL2 [HPRD, SPIKE; PMID 16189514]; APC [SPIKE; PMID 20936779]; ARC [HPRD, SPIKE; PMID 16189514]; ARFIP2 [HuRI, IntAct; PMID 25416956, 32296183]; C1orf216 [HPRD, IntAct; PMID 16189514, 25416956]; CALCOCO1 [HPRD, SPIKE; PMID 16189514, 16713569]; CCDC120 [HPRD, SPIKE; PMID 16189514, 17145710]; CCDC185 [HPRD, SPIKE; PMID 16189514]; CCHCR1 [HuRI, IntAct; PMID 25416956, 32296183]; DEPP1 [HPRD, SPIKE; PMID 16189514, 16713569]; DGCR6L [HPRD, SPIKE; PMID 16189514]; EXOC8 [HPRD, SPIKE; PMID 16189514]; FAM107A [HPRD, SPIKE; PMID 16189514, 17145710]; FAM110A [HuRI, IntAct; PMID 25416956, 32296183]; GFAP [HINT, HuRI, IntAct; PMID 25910212, 25416956, 32296183]; HGS [HuRI, IntAct; PMID 25416956, 32296183]; HOXB6 [HPRD, SPIKE; PMID 16189514]; KANSL1 [HPRD, IntAct, SPIKE; PMID 16189514, 25416956, 31515488]; KIAA0408 [HPRD, SPIKE; PMID 16189514]; KIAA1217 [HPRD, SPIKE; PMID 16189514]; KRT1 [HINT, HuRI, IntAct; PMID 25910212, 32296183]; KRT18 [HPRD, SPIKE; PMID 16189514]; KRT19 [HPRD, SPIKE; PMID 16189514]; KRT2 [HINT, HuRI, IntAct; PMID 25910212, 32296183]; KRT20 [HPRD, IntAct, SPIKE; PMID 16189514, 25416956, 31515488]; KRT4 [HuRI, IntAct; PMID 25416956, 32296183]; KRT5 [HuRI, IntAct; PMID 25416956, 32296183]
Binding partners, no direction known: KRT6A [HINT, HPRD, HuRI, IntAct, SPIKE; PMID 25910212, 26871637, 16189514, 25416956, 31515488, 32296183]; KRT6B [HPRD, HuRI, IntAct, SPIKE; PMID 16189514, 25416956, 32296183]; KRT71 [HuRI, IntAct; PMID 25416956, 32296183]; KRT79 [HuRI, IntAct; PMID 25416956, 31515488, 32296183]; KRT8 [HuRI, IntAct; PMID 25416956, 32296183]; KRT81 [HPRD, HuRI, IntAct, SPIKE; PMID 16189514, 32296183]; KRT86 [HuRI, IntAct; PMID 25416956, 31515488, 32296183]; LDOC1 [HPRD, SPIKE; PMID 16189514]; LMO4 [HuRI, IntAct; PMID 25416956, 32296183]; LNX1 [HPRD, HuRI, IntAct, SPIKE; PMID 16189514, 29892012, 32296183, 16713569]; MAD2L1BP [HPRD, SPIKE; PMID 16189514]; MCM10 [HPRD, SPIKE; PMID 16189514]; MOS [HuRI, IntAct; PMID 25416956, 32296183]; NIF3L1 [HPRD, SPIKE; PMID 16189514, 16713569]; NOC4L [HPRD, IntAct, SPIKE; PMID 16189514, 25416956, 17145710]; NUDT18 [HPRD, SPIKE; PMID 16189514, 17145710]; PCM1 [HPRD, SPIKE; PMID 16189514]; PPP1R18 [HuRI, IntAct; PMID 25416956, 32296183]; PRPF31 [HINT, HuRI, IntAct; PMID 25910212, 25416956, 32296183]; PRPH [HPRD, SPIKE; PMID 16189514]; PSMA1 [HPRD, IntAct, SPIKE; PMID 16189514, 25416956, 16713569]; PSMB1 [HuRI, IntAct; PMID 25416956, 31515488, 32296183]; PSMC5 [HPRD, SPIKE; PMID 16189514, 16713569]; RAD51D [HINT, IntAct; PMID 25910212, 25416956, 31515488]; RCOR3 [HPRD, HuRI, InnateDB, IntAct, SPIKE; PMID 16189514, 25416956]; RHPN1 [HPRD, SPIKE; PMID 16189514]; RIBC2 [HPRD, SPIKE; PMID 16189514]; SGF29 [HPRD, HuRI, IntAct, SPIKE; PMID 16189514, 25416956, 32296183, 17145710]; SMARCD1 [HPRD, HuRI, IntAct, SPIKE; PMID 16189514, 32296183]; TCHP [HPRD, IntAct, SPIKE; PMID 16189514, 25416956, 31515488, 17145710]
Binding partners, no direction known: TEKT4 [HPRD, SPIKE; PMID 16189514, 17145710]; TSG101 [HPRD, SPIKE; PMID 16189514]; TUBGCP4 [HPRD, SPIKE; PMID 16189514]; TXLNA [HuRI, IntAct; PMID 25416956, 32296183]; TXLNB [HuRI, IntAct; PMID 25416956, 32296183]; TXNDC11 [HPRD, SPIKE; PMID 16189514, 16713569]; USHBP1 [HPRD, SPIKE; PMID 16189514, 16713569]; USP2 [HPRD, InnateDB, IntAct, SPIKE; PMID 16189514, 25416956]; WAC [HPRD, HuRI, IntAct, SPIKE; PMID 16189514, 25416956, 16713569]; ZC2HC1C [HPRD, HuRI, IntAct, SPIKE; PMID 16189514, 25416956]; ZNF638 [HPRD, SPIKE; PMID 16189514]

Intercellular roles and location: ecm, intracellular